Reaction: CPD-13838 + phosphoenolpyruvate = CPD-13840 + phosphate
Mass and charge balanced.
Compounds:
- CPD-13838 (MNXM731480; seedM:cpd24058), C59H85O49*2, charge -3, SMILES [*]O[C@H]1O[C@H](CO[C@@H]2O[C@H](CO)[C@@H](O[C@@H]3O[C@H](CO)[C@@H](O[C@@H]4O[C@H](CO)[C@@H](O)[C@H](O[C@@H]5O[C@@H]6COC(C)(C(=O)[O-])O[C@@H]6[C@H](OC(=O)CC(C)O)[C@H]5O)[C@H]4O)[C@H](O)[C@H]3O)[C@H](O)[C@H]2O)[C@@H](O[C@@H]2O[C@H](CO)[C@@H](O[C@@H]3O[C@H](C(=O)[O-])[C@@H](O[C@@H]4O[C@H](C(=O)[O-])[C@@H](O[*])[C@H](O)[C@H]4O)[C@H](O)[C@H]3OC(C)=O)[C@H](O)[C@H]2O)[C@H](O)[C@H]1OC(C)=O
- phosphoenolpyruvate (MNXM73; chebi:58702), C3H2O6P, charge -3, SMILES C=C(OP(=O)([O-])[O-])C(=O)[O-]
- CPD-13840 (MNXM731482; seedM:cpd24059), C62H86O51*2, charge -4, SMILES [*]O[C@H]1O[C@H](CO[C@@H]2O[C@H](CO)[C@@H](O[C@@H]3O[C@H](CO)[C@@H](O[C@@H]4O[C@@H]5COC(C)(C(=O)[O-])O[C@H]5[C@H](O[C@@H]5O[C@@H]6COC(C)(C(=O)[O-])O[C@@H]6[C@H](OC(=O)CC(C)O)[C@H]5O)[C@H]4O)[C@H](O)[C@H]3O)[C@H](O)[C@H]2O)[C@@H](O[C@@H]2O[C@H](CO)[C@@H](O[C@@H]3O[C@H](C(=O)[O-])[C@@H](O[C@@H]4O[C@H](C(=O)[O-])[C@@H](O[*])[C@H](O)[C@H]4O)[C@H](O)[C@H]3OC(C)=O)[C@H](O)[C@H]2O)[C@H](O)[C@H]1OC(C)=O
- phosphate (MNXM9; chebi:43474), HO4P, charge -2, SMILES [H]OP(=O)([O-])[O-]

The same reaction in each source database:
- ModelSEED: Phosphoenolpyruvate + CPD-13838 = Phosphate + CPD-13840

Names: Rhizobium leguminosarum exopolysaccharide glucosyl ketal-pyruvate-transferase; RXN-12809.c
EC numbers: 2.5.1.98 (Rhizobium leguminosarum exopolysaccharide glucosyl ketal-pyruvate-transferase)
Source identifiers: ModelSEED rxn23190
MetaNetX MNXR176504
